One subsystem of González-Domenech2012_MetabolicNetwork_iCG238 (BioModels MODEL1110130000), a genome-scale metabolic model of Blattabacterium cuenoti: 69 reactions and 17 genes.

1. thymidine kinase (ATP:thymidine), EC 2.7.1.21
   ATP_C10H12N5O13P3 + Thymidine_C10H14N2O5 -> ADP_C10H12N5O10P2 + dTMP_C10H13N2O8P + H+_H  (cytosol)

2. adenylate kinase, EC 2.7.4.3
   AMP_C10H12N5O7P + ATP_C10H12N5O13P3 <-> 2 ADP_C10H12N5O10P2  (cytosol)
   Genes: BLBBGE_215

3. adentylate kinase (GTP), EC 2.7.4.10, 2.7.4.4
   AMP_C10H12N5O7P + GTP_C10H12N5O14P3 <-> ADP_C10H12N5O10P2 + GDP_C10H12N5O11P2  (cytosol)
   Genes: BLBBGE_215

4. adentylate kinase (ITP)
   AMP_C10H12N5O7P + ITP_C10H11N4O14P3 <-> ADP_C10H12N5O10P2 + IDP_C10H11N4O11P2  (cytosol)
   Genes: BLBBGE_215

5. adenosine kinase, EC 2.7.1.20
   Adenosine_C10H13N5O4 + ATP_C10H12N5O13P3 <-> ADP_C10H12N5O10P2 + AMP_C10H12N5O7P + H+_H  (cytosol)
   Genes: BLBBGE_215

6. cytidylate kinase (CMP), EC 2.7.4.14
   ATP_C10H12N5O13P3 + CMP_C9H12N3O8P <-> ADP_C10H12N5O10P2 + CDP_C9H12N3O11P2  (cytosol)
   Genes: BLBBGE_058

7. cytidylate kinase (dCMP), EC 2.7.4.14
   ATP_C10H12N5O13P3 + dCMP_C9H12N3O7P <-> ADP_C10H12N5O10P2 + dCDP_C9H12N3O10P2  (cytosol)
   Genes: BLBBGE_058

8. deoxyadenylate kinase, EC 2.7.4.11
   ATP_C10H12N5O13P3 + dAMP_C10H12N5O6P <-> ADP_C10H12N5O10P2 + dADP_C10H12N5O9P2  (cytosol)
   Genes: BLBBGE_215

9. deoxyguanylate kinase (dGMP:ATP), EC 2.7.4.8
   ATP_C10H12N5O13P3 + dGMP_C10H12N5O7P <-> ADP_C10H12N5O10P2 + dGDP_C10H12N5O10P2  (cytosol)
   Genes: BLBBGE_298

10. dTMP kinase, EC 2.7.4.9
   ATP_C10H12N5O13P3 + dTMP_C10H13N2O8P <-> ADP_C10H12N5O10P2 + dTDP_C10H13N2O11P2  (cytosol)

11. guanylate kinase (GMP:ATP), EC 2.7.4.8
   ATP_C10H12N5O13P3 + GMP_C10H12N5O8P <-> ADP_C10H12N5O10P2 + GDP_C10H12N5O11P2  (cytosol)
   Genes: BLBBGE_298

12. nucleoside-diphosphate kinase (ATP:GDP), EC 2.7.4.6
   ATP_C10H12N5O13P3 + GDP_C10H12N5O11P2 <-> ADP_C10H12N5O10P2 + GTP_C10H12N5O14P3  (cytosol)
   Genes: BLBBGE_453

13. nucleoside-diphosphate kinase (ATP:UDP), EC 2.7.4.6
   ATP_C10H12N5O13P3 + UDP_C9H11N2O12P2 <-> ADP_C10H12N5O10P2 + UTP_C9H11N2O15P3  (cytosol)
   Genes: BLBBGE_453

14. nucleoside-diphosphate kinase (ATP:CDP), EC 2.7.4.6
   ATP_C10H12N5O13P3 + CDP_C9H12N3O11P2 <-> ADP_C10H12N5O10P2 + CTP_C9H12N3O14P3  (cytosol)
   Genes: BLBBGE_453

15. nucleoside-diphosphate kinase (ATP:dTDP), EC 2.7.4.6
   ATP_C10H12N5O13P3 + dTDP_C10H13N2O11P2 <-> ADP_C10H12N5O10P2 + dTTP_C10H13N2O14P3  (cytosol)
   Genes: BLBBGE_453

16. nucleoside-diphosphate kinase (ATP:dGDP), EC 2.7.4.6
   ATP_C10H12N5O13P3 + dGDP_C10H12N5O10P2 <-> ADP_C10H12N5O10P2 + dGTP_C10H12N5O13P3  (cytosol)
   Genes: BLBBGE_453

17. nucleoside-diphosphate kinase (ATP:dUDP), EC 2.7.4.6
   ATP_C10H12N5O13P3 + dUDP_C9H11N2O11P2 <-> ADP_C10H12N5O10P2 + dUTP_C9H11N2O14P3  (cytosol)
   Genes: BLBBGE_453

18. nucleoside-diphosphate kinase (ATP:dCDP), EC 2.7.4.6
   ATP_C10H12N5O13P3 + dCDP_C9H12N3O10P2 <-> ADP_C10H12N5O10P2 + dCTP_C9H12N3O13P3  (cytosol)
   Genes: BLBBGE_453

19. nucleoside-diphosphate kinase (ATP:dADP), EC 2.7.4.6
   ATP_C10H12N5O13P3 + dADP_C10H12N5O9P2 <-> ADP_C10H12N5O10P2 + dATP_C10H12N5O12P3  (cytosol)
   Genes: BLBBGE_453

20. nucleoside-diphosphate kinase (ATP:IDP), EC 2.7.4.6
   ATP_C10H12N5O13P3 + IDP_C10H11N4O11P2 <-> ADP_C10H12N5O10P2 + ITP_C10H11N4O14P3  (cytosol)
   Genes: BLBBGE_453
   Evidence: PMID 19880743

21. ribonucleoside-diphosphate reductase (ADP), EC 1.17.4.1
   ADP_C10H12N5O10P2 + Reduced thioredoxin_XH2 -> dADP_C10H12N5O9P2 + H2O_H2O + Oxidized thioredoxin_X  (cytosol)
   Genes: BLBBGE_310 and BLBBGE_p006

22. Adenosine deaminase, EC 3.5.4.4
   Adenosine_C10H13N5O4 + H+_H + H2O_H2O -> Inosine_C10H12N4O5 + Ammonium_H4N  (cytosol)

23. purine-nucleoside phosphorylase (Inosine), EC 2.4.2.1
   Inosine_C10H12N4O5 + Phosphate_HO4P <-> Hypoxanthine_C5H4N4O + alpha-D-Ribose 1-phosphate_C5H9O8P  (cytosol)
   Genes: BLBBGE_377

24. purine-nucleoside phosphorylase (Deoxyinosine), EC 2.4.2.1
   Deoxyinosine_C10H12N4O4 + Phosphate_HO4P <-> 2-Deoxy-D-ribose 1-phosphate_C5H9O7P + Hypoxanthine_C5H4N4O  (cytosol)
   Genes: BLBBGE_377

25. deoxyuridine phosphorylase, EC 2.4.2.1, 2.4.2.2, 2.4.2.3
   Deoxyuridine_C9H12N2O5 + Phosphate_HO4P <-> 2-Deoxy-D-ribose 1-phosphate_C5H9O7P + Uracil_C4H4N2O2  (cytosol)
   Genes: BLBBGE_377

26. purine-nucleoside phosphorylase (Deoxyadenosine), EC 2.4.2.1
   Deoxyadenosine_C10H13N5O3 + Phosphate_HO4P <-> 2-Deoxy-D-ribose 1-phosphate_C5H9O7P + Adenine_C5H5N5  (cytosol)
   Genes: BLBBGE_377

27. purine-nucleoside phosphorylase (Deoxyguanosine), EC 2.4.2.1
   Deoxyguanosine_C10H13N5O4 + Phosphate_HO4P <-> 2-Deoxy-D-ribose 1-phosphate_C5H9O7P + Guanine_C5H5N5O  (cytosol)
   Genes: BLBBGE_377

28. thymidine phosphorylase, EC 2.4.2.4
   Phosphate_HO4P + Thymidine_C10H14N2O5 <-> 2-Deoxy-D-ribose 1-phosphate_C5H9O7P + Thymine_C5H6N2O2  (cytosol)

29. guanine deaminase, EC 3.5.4.3
   Guanine_C5H5N5O + H+_H + H2O_H2O -> Ammonium_H4N + Xanthine_C5H4N4O2  (cytosol)

30. _dCMP deaminase, EC 3.5.4.12
   dCMP_C9H12N3O7P + H+_H + H2O_H2O <-> dUMP_C9H11N2O8P + Ammonium_H4N  (cytosol)
   Genes: BLBBGE_505

31. _5'-nucleotidase (dUMP), EC 3.1.3.5
   dUMP_C9H11N2O8P + H2O_H2O -> Deoxyuridine_C9H12N2O5 + Phosphate_HO4P  (cytosol)

32. deoxyuridine kinase (ATP:Deoxyuridine), EC 2.7.1.145, 2.7.1.21
   ATP_C10H12N5O13P3 + Deoxyuridine_C9H12N2O5 -> ADP_C10H12N5O10P2 + dUMP_C9H11N2O8P + H+_H  (cytosol)

33. UMP kinase, EC 2.7.4.14
   ATP_C10H12N5O13P3 + UMP_C9H11N2O9P <-> ADP_C10H12N5O10P2 + UDP_C9H11N2O12P2  (cytosol)
   Genes: (BLBBGE_120) or (BLBBGE_058)

34. uridylate kinase (dUMP), EC 2.7.4.13, 2.7.4.4, 2.7.4.9
   ATP_C10H12N5O13P3 + dUMP_C9H11N2O8P <-> ADP_C10H12N5O10P2 + dUDP_C9H11N2O11P2  (cytosol)
   Genes: BLBBGE_120

35. ribonucleoside-diphosphate reductase (UDP), EC 1.17.4.1
   Reduced thioredoxin_XH2 + UDP_C9H11N2O12P2 -> dUDP_C9H11N2O11P2 + H2O_H2O + Oxidized thioredoxin_X  (cytosol)
   Genes: BLBBGE_310 and BLBBGE_p006

36. adenine deaminase, EC 3.5.4.2
   Adenine_C5H5N5 + H+_H + H2O_H2O -> Hypoxanthine_C5H4N4O + Ammonium_H4N  (cytosol)
   Note: reaction also occures spontaneously - oxidative deaminination (MKA)

37. CMP nucleosidase, EC 3.2.2.10
   CMP_C9H12N3O8P + H2O_H2O -> Cytosine_C4H5N3O + alpha-D-Ribose 5-phosphate_C5H9O8P  (cytosol)

38. Cytosine deaminase, EC 3.5.4.1
   Cytosine_C4H5N3O + H+_H + H2O_H2O -> Ammonium_H4N + Uracil_C4H4N2O2  (cytosol)
   Genes: BLBBGE_353

39. cytidine deaminase, EC 3.5.4.5
   Cytidine_C9H13N3O5 + H+_H + H2O_H2O -> Ammonium_H4N + Uridine_C9H12N2O6  (cytosol)
   Genes: BLBBGE_495

40. uridine kinase (GTP:Uridine), EC 2.7.1.48
   GTP_C10H12N5O14P3 + Uridine_C9H12N2O6 -> GDP_C10H12N5O11P2 + H+_H + UMP_C9H11N2O9P  (cytosol)
   Genes: BLBBGE_535

41. ribonucleoside-diphosphate reductase (GDP), EC 1.17.4.1
   GDP_C10H12N5O11P2 + Reduced thioredoxin_XH2 -> dGDP_C10H12N5O10P2 + H2O_H2O + Oxidized thioredoxin_X  (cytosol)
   Genes: BLBBGE_310 and BLBBGE_p006

42. Deoxyadenosine deaminase, EC 3.5.4.4
   Deoxyadenosine_C10H13N5O3 + H+_H + H2O_H2O -> Deoxyinosine_C10H12N4O4 + Ammonium_H4N  (cytosol)

43. deoxycytidine deaminase, EC 3.5.4.14
   Deoxycytidine_C9H13N3O4 + H+_H + H2O_H2O -> Deoxyuridine_C9H12N2O5 + Ammonium_H4N  (cytosol)
   Genes: BLBBGE_495

44. dUTP diphosphatase, EC 3.6.1.23
   dUTP_C9H11N2O14P3 + H2O_H2O -> dUMP_C9H11N2O8P + H+_H + Diphosphate_HO7P2  (cytosol)
   Genes: (BLBBGE_606) or (BLBBGE_p003)

45. thymidylate synthase, EC 2.1.1.45
   dUMP_C9H11N2O8P + 5,10-Methylenetetrahydrofolate -> 7,8-Dihydrofolate + dTMP_C10H13N2O8P  (cytosol)
   Genes: BLBBGE_498

46. _5'-nucleotidase (XMP), EC 3.1.3.5
   H2O_H2O + Xanthosine 5'-phosphate_C10H11N4O9P -> Phosphate_HO4P + Xanthosine_C10H12N4O6  (cytosol)

47. purine-nucleoside phosphorylase (Adenosine), EC 2.4.2.1
   Adenosine_C10H13N5O4 + Phosphate_HO4P <-> Adenine_C5H5N5 + alpha-D-Ribose 1-phosphate_C5H9O8P  (cytosol)
   Genes: BLBBGE_377

48. purine-nucleoside phosphorylase (Guanosine), EC 2.4.2.1
   Guanosine_C10H13N5O5 + Phosphate_HO4P <-> Guanine_C5H5N5O + alpha-D-Ribose 1-phosphate_C5H9O8P  (cytosol)
   Genes: BLBBGE_377

49. purine-nucleoside phosphorylase (Xanthosine), EC 2.4.2.1
   Phosphate_HO4P + Xanthosine_C10H12N4O6 <-> alpha-D-Ribose 1-phosphate_C5H9O8P + Xanthine_C5H4N4O2  (cytosol)
   Genes: BLBBGE_377

50. _5'-nucleotidase (IMP), EC 3.1.3.5
   H2O_H2O + IMP_C10H11N4O8P -> Inosine_C10H12N4O5 + Phosphate_HO4P  (cytosol)

51. _5'-nucleotidase (UMP), EC 3.1.3.5
   H2O_H2O + UMP_C9H11N2O9P -> Phosphate_HO4P + Uridine_C9H12N2O6  (cytosol)

52. _5'-nucleotidase (dCMP), EC 3.1.3.5
   dCMP_C9H12N3O7P + H2O_H2O -> Deoxycytidine_C9H13N3O4 + Phosphate_HO4P  (cytosol)

53. _5'-nucleotidase (CMP), EC 3.1.3.5
   CMP_C9H12N3O8P + H2O_H2O -> Cytidine_C9H13N3O5 + Phosphate_HO4P  (cytosol)

54. cytidine kinase (GTP), EC 2.7.1.213, 2.7.1.48
   Cytidine_C9H13N3O5 + GTP_C10H12N5O14P3 -> CMP_C9H12N3O8P + GDP_C10H12N5O11P2 + H+_H  (cytosol)
   Genes: BLBBGE_535

55. _5'-nucleotidase (dAMP), EC 3.1.3.5
   dAMP_C10H12N5O6P + H2O_H2O -> Deoxyadenosine_C10H13N5O3 + Phosphate_HO4P  (cytosol)

56. _5'-nucleotidase (AMP), EC 3.1.3.5
   AMP_C10H12N5O7P + H2O_H2O -> Adenosine_C10H13N5O4 + Phosphate_HO4P  (cytosol)

57. _5'-nucleotidase (dGMP), EC 3.1.3.5
   dGMP_C10H12N5O7P + H2O_H2O -> Deoxyguanosine_C10H13N5O4 + Phosphate_HO4P  (cytosol)

58. _5'-nucleotidase (GMP), EC 3.1.3.5
   GMP_C10H12N5O8P + H2O_H2O -> Guanosine_C10H13N5O5 + Phosphate_HO4P  (cytosol)

59. Nucleoside triphosphate pyrophosphorylase (dgtp), EC 3.6.1.-, 3.6.1.19, 3.6.1.9
   dGTP_C10H12N5O13P3 + H2O_H2O -> dGMP_C10H12N5O7P + H+_H + Diphosphate_HO7P2  (cytosol)
   Genes: BLBBGE_405

60. Nucleoside triphosphate pyrophosphorylase (gtp), EC 3.6.1.-, 3.6.1.8, 3.6.1.9
   GTP_C10H12N5O14P3 + H2O_H2O -> GMP_C10H12N5O8P + H+_H + Diphosphate_HO7P2  (cytosol)
   Genes: BLBBGE_405

61. Nucleoside triphosphate pyrophosphorylase (dctp), EC 3.6.1.12, 3.6.1.65, 3.6.1.9
   dCTP_C9H12N3O13P3 + H2O_H2O -> dCMP_C9H12N3O7P + H+_H + Diphosphate_HO7P2  (cytosol)
   Genes: BLBBGE_405

62. Nucleoside triphosphate pyrophosphorylase (ctp), EC 3.6.1.65, 3.6.1.8, 3.6.1.9
   CTP_C9H12N3O14P3 + H2O_H2O -> CMP_C9H12N3O8P + H+_H + Diphosphate_HO7P2  (cytosol)
   Genes: BLBBGE_405

63. Nucleoside triphosphate pyrophosphorylase (datp), EC 3.6.1.19, 3.6.1.9
   dATP_C10H12N5O12P3 + H2O_H2O -> dAMP_C10H12N5O6P + H+_H + Diphosphate_HO7P2  (cytosol)
   Genes: BLBBGE_405

64. Nucleoside triphosphate pyrophosphorylase (atp), EC 3.6.1.8, 3.6.1.9
   ATP_C10H12N5O13P3 + H2O_H2O -> AMP_C10H12N5O7P + H+_H + Diphosphate_HO7P2  (cytosol)
   Genes: BLBBGE_405

65. Nucleoside triphosphate pyrophosphorylase (dttp), EC 3.6.1.19, 3.6.1.9
   dTTP_C10H13N2O14P3 + H2O_H2O -> dTMP_C10H13N2O8P + H+_H + Diphosphate_HO7P2  (cytosol)
   Genes: BLBBGE_405

66. Nucleoside triphosphate pyrophosphorylase (utp), EC 3.6.1.8, 3.6.1.9
   H2O_H2O + UTP_C9H11N2O15P3 -> H+_H + Diphosphate_HO7P2 + UMP_C9H11N2O9P  (cytosol)
   Genes: BLBBGE_405

67. Nucleoside triphosphate tripolyhydrolase, EC 3.1.5.1
   dGTP_C10H12N5O13P3 + H2O_H2O -> Deoxyguanosine_C10H13N5O4 + Diphosphate_HO7P2  (cytosol)
   Genes: BLBBGE_612

68. Nucleoside triphosphate tripolyhydrolase, EC 3.1.5.1
   GTP_C10H12N5O14P3 + H2O_H2O -> Guanosine_C10H13N5O5 + Diphosphate_HO7P2  (cytosol)
   Genes: BLBBGE_612

69. ribonucleoside-diphosphate reductase (CDP), EC 1.17.4.1
   CDP_C9H12N3O11P2 + Reduced thioredoxin_XH2 -> dCDP_C9H12N3O10P2 + H2O_H2O + Oxidized thioredoxin_X  (cytosol)
   Genes: BLBBGE_310 and BLBBGE_p006

Genes: BLBBGE_215, BLBBGE_353, BLBBGE_495, BLBBGE_535, BLBBGE_058, BLBBGE_505, BLBBGE_298, BLBBGE_377, BLBBGE_606, BLBBGE_p003, BLBBGE_453, BLBBGE_405, BLBBGE_612, BLBBGE_310, BLBBGE_p006, BLBBGE_498, BLBBGE_120

Subsystem: Nucleotide Salvage Pathway